MNXR181161: alcohol dehydrogenase [NAD(P)+]

Reaction: NADH + (R)-(+)-citronellal = (1S,2R,4S)-neodihydrocarveol + NAD(+)
Not balanced or not checked.
Compounds:
- NADH (MNXM10; chebi:57945), C21H27N7O14P2, charge -2, SMILES NC(=O)C1=CN([C@@H]2O[C@H](COP(=O)([O-])OP(=O)([O-])OC[C@H]3O[C@@H](N4C=NC5=C4N=CN=C5N)[C@H](O)[C@@H]3O)[C@@H](O)[C@H]2O)C=CC1
- (R)-(+)-citronellal (MNXM5387; chebi:299), C10H18O, charge 0, SMILES CC(C)=CCC[C@@H](C)CC=O
- (1S,2R,4S)-neodihydrocarveol (MNXM4906; chebi:158), C10H18O, charge 0, SMILES C=C(C)[C@H]1CC[C@H](C)[C@H](O)C1
- NAD(+) (MNXM8; chebi:57540), C21H26N7O14P2, charge -1, SMILES NC(=O)C1=CC=C[N+]([C@@H]2O[C@H](COP(=O)([O-])OP(=O)([O-])OC[C@H]3O[C@@H](N4C=NC5=C4N=CN=C5N)[C@H](O)[C@@H]3O)[C@@H](O)[C@H]2O)=C1
EC numbers: 1.1.1.71 (alcohol dehydrogenase [NAD(P)(+)])

The same reaction in each source database:
- ModelSEED rxn35825 (alcohol dehydrogenase [NAD(P)+]; ALCOHOL-DEHYDROGENASE-NADP+-RXN.c.metaexp.CPD-10034_CPD-12885_NAD_NADH; alcohol dehydrogenase [NAD(P)]; alcohol:NAD(P)+ oxidoreductase; aldehyde reductase (NADPH/NADH); retinal reductase): NAD + H+ + (1S,2R,4S)-Neo-dihydrocarveol = NADH + (R)-(+)-Citronellal
